Quinones
Homo sapiens, Comparative Toxicogenomics Database, MeSH D011809

Quinones results in increased expression of mRNA:
- CYP1A1 (PMID 10706104)

Interactions in context:
- CBR4 protein results in increased reduction of Quinones (PMID 19000905)
- Acetylcysteine inhibits the reaction [Paraquat promotes the reaction [Quinones binds to PARK7 protein]] (PMID 20851755)
- Meloxicam inhibits the reaction [Paraquat promotes the reaction [Quinones binds to PARK7 protein]] (PMID 20851755)
- Oxidopamine promotes the reaction [Quinones binds to PARK7 protein] (PMID 20851755)
- Paraquat promotes the reaction [Quinones binds to PARK7 protein] (PMID 20851755)
- [PTGS2 protein results in increased oxidation of 4-chlorobiphenyl metabolite] which results in increased chemical synthesis of Quinones (PMID 19105592)
